Regulon: BgrT5 regulon
Species: Bifidobacterium dentium Bd1
Database: RegPrecise 3
Biological process: Cellobiose utilization
Regulator family: TetR
Regulator locus tag: BDP_2132
Regulog: BgrT5 - Bifidobacteriaceae
Regulator type: Transcription factor
Size: 1 genes in 1 operons
Method: comparative genomics reconstruction; positions are relative to the first gene's start codon

Regulated operons:
- cbpA. Site: TTATTTATAAAGTTATAAATAA at -146 (score 7.7). Genes: cbpA (BDP_2127): Cellobiose phosphorylase (EC 2.4.1.20).
